SAM-531
organism not stated, Comparative Toxicogenomics Database, MeSH C581984

Interactions in context:
- SAM-531 binds to and results in decreased activity of HTR6 protein (PMID 22029285)
